Tricarboxylic acid cycle in Glaesserella parasuis serovar 5 (strain SH0165) (Haemophilus parasuis)

Class: Carbohydrate metabolism

Sub-pathway: succinate from succinyl-CoA (ligase route)
Step 1 of 1: Succinate--CoA ligase [ADP-forming] subunit beta, gene sucC (HAPS_0656), UniProt B8F4Q2, EC 6.2.1.5
  succinyl-CoA + ADP + phosphate => succinate + ATP + CoA [RHEA:17661]
  succinyl-CoA + GDP + phosphate => GTP + succinate + CoA [RHEA:22120]
  Cofactors: Mg(2+)
  Evidence for the pathway: by sequence model
